# PDIA3
Organism: Homo sapiens
Identifier: P30101
Protein name: Protein disulfide-isomerase A3

Regulation collected from pathway and interaction resources:
1. CALR (Calreticulin) acts on PDIA3 [HINT, HPRD, IntAct, Lit-BM-17, Macrophage, SPIKE; PMID 10436013, 12052826, 29107940, 35948544, 30021884, 36417879, 10618487, 9597133, 16189514]
2. TAPBP (Tapasin) acts on PDIA3 [HINT, Macrophage, SPIKE; PMID 17170699, 19119025, 29107940, 35948544, 36104323, 10618487]
3. TAP1 (Antigen peptide transporter 1) acts on PDIA3 [BioGRID, HINT, HPRD, IntAct, Macrophage, SPIKE; PMID 9545232, 17055437, 30833792, 10618487, 16189514]
4. B2M (Beta-2-microglobulin) acts on PDIA3 [Macrophage; PMID 10618487, 9597133]
5. PDIA4 (Protein disulfide-isomerase A4) acts on PDIA3 [Macrophage, SPIKE; PMID 10618487, 17170699]
6. LYN (Tyrosine-protein kinase Lyn) acts on PDIA3 [SIGNOR, phosphoELM; PMID 8631326]
7. TAP2 (Antigen peptide transporter 2) acts on PDIA3 [Macrophage; PMID 10618487]
8. Signalling regulators without a cited paper, each acts on PDIA3: CDK1 [PhosphoSite, iPTMnet]
9. hsa-miR-148a targets the mRNA of PDIA3 [miRTarBase; PMID 26004124]
10. hsa-miR-494-3p targets the mRNA of PDIA3 [miRTarBase; PMID 24823364]
11. Phosphorylation at Tyr445 by LYN [KEA, SIGNOR; PMID 8631326]
12. Phosphorylation at Tyr454 by LYN [KEA, SIGNOR; PMID 8631326]
13. Phosphorylation at Ser456 by CDK1 [PhosphoSite]
14. Phosphorylation at Tyr467 by LYN [KEA, SIGNOR; PMID 8631326]
15. Binding partners, no direction known: APP [BioGRID, HINT, IntAct; PMID 15896298, 21832049, 32814053]; CANX [HINT, HPRD; PMID 12052826, 22045338, 35271311, 10436013]; CFTR [HINT, IntAct; PMID 26618866, 35156780]; CLU [HINT, SPIKE; PMID 17170699, 26496610]; ERO1A [HINT, HPRD, IntAct, SPIKE; PMID 17170699, 20802462]; HLA-A [HINT, HPRD, SPIKE; PMID 17467700, 35948544, 9545232, 16189514]; PDIA3 [DIP, HINT, NetPath; PMID 16905107, 19119025, 16375900]

Intercellular roles and location: ecm, extracellular, intracellular, receptor
NetPath pathways: Leptin